Reaction: (S)-2-hydroxy-2-methyl-3-oxobutanoate carboxy-lyase
KEGG reaction R02948

## Equation
(S)-2-Acetolactate <=> (R)-Acetoin + CO2

## Compounds
CO2 (C00011, CO2)
(R)-Acetoin (C00810, C4H8O2)
(S)-2-Acetolactate (C06010, C5H8O4)

## Substrate-product pairs
(R)-Acetoin / (S)-2-Acetolactate (RC00812)

## Pathways
Butanoate metabolism (map00650)
C5-Branched dibasic acid metabolism (map00660)
Biosynthesis of secondary metabolites (map01110)
2-Oxocarboxylic acid metabolism (map01210)

## Enzymes
acetolactate decarboxylase (EC 4.1.1.5)

## Orthologs
acetolactate decarboxylase (alsD, budA, K01575)

## Cross-references
RHEA: 21583
